Kinetic measurements of one enzymatic reaction
Homo sapiens: polynucleotide adenylyltransferase (EC 2.7.7.19).
  forward direction; rate law Michaelis-Menten; recombinant; pH 8, 30 °C; Km(UTP) 0.0007 M, concentration(Mn2+) 0.0001 M, concentration(UTP) 0 to 0.01 M, concentration(Mg2+) 0.0005 M, concentration(RNA) 2e-08 M, Vmax 310, concentration(unknown compound) 2e-08 M
SARS-CoV-2: RNA-directed RNA polymerase (EC 2.7.7.48), rep (P0DTD1). Source: Remdesivir is a direct-acting antiviral that inhibits RNA-dependent RNA polymerase from severe acute respiratory syndrome coronavirus 2 with high potency (PMID 32284326).
  forward direction; rate law Michaelis-Menten; recombinant; pH 8, 30 °C; Km(UTP) 2e-08 ± 3e-09 M, Vmax 0.75 ± 0.021, concentration(UTP) 0 to 0.0001 M, concentration(unknown compound) 1e-07 M, Vmax/Km(UTP) 39 ± 9.3
SARS-CoV-2: RNA-directed RNA polymerase (EC 2.7.7.48), rep (P0DTD1). Source: Remdesivir Is Effective in Combating COVID-19 because It Is a Better Substrate than ATP for the Viral RNA-Dependent RNA Polymerase (PMID 33283177).
  forward direction; recombinant; pH 7, 37 °C; concentration(unknown compound) 2e-06 M, Km(UTP) 0.00013 ± 9e-06 M, concentration(UTP) 2.5e-06 to 0.00015 M, kcat 308 ± 17 s^-1, concentration(RNA) 1e-07 M, kcat/Km(UTP) 2.3e+06 ± 2e+05 M^-1 s^-1
  forward direction; recombinant; pH 7, 37 °C; kcat/Km(UTP) 1.7e+06 ± 5e+05 M^-1 s^-1, kcat 680 ± 130 s^-1, concentration(RNA) 1e-07 M, concentration(UTP) 2.5e-06 to 0.00015 M, Km(UTP) 0.0004 ± 8e-05 M, concentration(unknown compound) 2e-06 M
  forward direction; rate law Michaelis-Menten; recombinant; pH 7, 37 °C; concentration(unknown compound) 2e-06 M, concentration(UTP) 2.5e-06 to 0.00015 M, Km(UTP) 7.4e-05 ± 1.1e-05 M, concentration(RNA) 1e-07 M, kcat 220 ± 23 s^-1
  forward direction

Reaction: UTP + RNA <-> Diphosphate + RNA (SABIO-RK)